# UBE2W
Organism: Homo sapiens
Identifier: Q96B02
Protein name: Ubiquitin-conjugating enzyme E2 W

Regulation collected from pathway and interaction resources:
1. RPS27A+UBA1 complex activates UBE2W [SIGNOR; PMID 34199813]
2. RPS27A+UBA6 complex activates UBE2W [SIGNOR; PMID 34199813]
3. UBA1+UBA52 complex activates UBE2W [SIGNOR; PMID 34199813]
4. UBA1+UBB complex activates UBE2W [SIGNOR; PMID 34199813]
5. UBA1+UBC complex activates UBE2W [SIGNOR; PMID 34199813]
6. UBA52+UBA6 complex activates UBE2W [SIGNOR; PMID 34199813]
7. UBA6+UBB complex activates UBE2W [SIGNOR; PMID 34199813]
8. UBA6+UBC complex activates UBE2W [SIGNOR; PMID 34199813]
9. E2F4 (Transcription factor E2F4) regulates transcription of UBE2W [HTRIdb; PMID 17531812]
10. FOXP3 (Forkhead box protein P3) regulates transcription of UBE2W [HTRIdb; PMID 20554955]
11. Binding partners, no direction known: AKR1C3 [HPRD, SPIKE; PMID 16169070, 17145710]; BRCA1 [HINT, Lit-BM-17; PMID 17873885, 19712108, 21965653, 25436519]; FANCL [HINT, Lit-BM-17; PMID 19111657, 21229326, 19549727]; MAPT [BioGRID, HINT; PMID 31518613, 25436519]; POLR2C [HPRD, SPIKE; PMID 16169070, 17145710]; RNF4 [HINT, Lit-BM-17; PMID 23560854, 34326324, 19549727, 19690564]; XIAP [HINT, Lit-BM-17; PMID 21113135, 19549727]

Intercellular roles and location: intracellular